Transcription factor: TCFL5 (transcription factor like 5)
Species: Homo sapiens
Database: TRRUST v2
Content: regulatory links found by sentence-based text mining and checked by hand

Repressed targets (1):
- CD2 (CD2 molecule): PMID 12923186
